Krtap5-5 (MGI:MGI:2149673)
Organism: Mus musculus
Type: Gene Ontology causal activity model

Annotated activities:
- Krtap5-5 has no recorded molecular function [GO_REF:0000015]
- Krtap5-5 acts causally upstream of or within hematopoietic progenitor cell differentiation [PMID 24029230]
Other statements:
- Krtap5-5 has no recorded location [GO_REF:0000015]